YPS7 (SGD:S000002757)
GO-CAM causal activity model. Organism: Saccharomyces cerevisiae S288C.

Annotated activities:
- YPS7 has aspartic-type endopeptidase activity [sequence similarity: PMID 10191273]
- YPS7 acts in fungal-type cell wall organization [genetic interaction: PMID 16087741]
Other statements:
- YPS7 (located in cytoplasm) [high throughput direct assay: PMID 14562095]
- YPS7 (located in endoplasmic reticulum) [high throughput direct assay: PMID 14562095]